TECR: innate immunity interactions
Curated in InnateDB. Organism: Homo sapiens.

RNF2 interacts with TECR (physical association). anti bait coimmunoprecipitation, epithelial cell, prostate gland, PMID 24457600; affinity chromatography technology, PMID 24457600